# D-alanine--poly(phosphoribitol) ligase subunit 1
KEGG ortholog K03367
Symbol: dltA
EC: 6.1.1.13

[Reactions catalysed]
  ATP + D-Alanine + Poly(ribitol phosphate) <=> AMP + Diphosphate + O-D-Alanyl-poly(ribitol phosphate) (R02718)
  ATP + D-Alanine + G13185 <=> AMP + Diphosphate + G13186 (R12812)
  ATP + D-Alanine + alpha-Glycosylated WTA <=> AMP + Diphosphate + G13180 (R12863)
  ATP + D-Alanine + beta-Glycosylated WTA <=> AMP + Diphosphate + G13171 (R12867)
  ATP + D-Alanine + alpha-O-GlcNAcylated WTA <=> AMP + Diphosphate + G13175 (R12871)
  ATP + D-Alanine + beta-O-GlcNAcylated WTA <=> AMP + Diphosphate + G13177 (R12873)
  ATP + D-Alanine + G13178 <=> AMP + Diphosphate + G13179 (R12875)
  ATP + D-Alanine + G13192 <=> AMP + Diphosphate + G13193 (R12904)

[Pathways]
  D-Amino acid metabolism (map00470)
  Teichoic acid biosynthesis (map00552)
  Metabolic pathways (map01100)
  Cationic antimicrobial peptide (CAMP) resistance (map01503)
  Two-component system (map02020)
  Staphylococcus aureus infection (map05150)

[Modules]
  Cationic antimicrobial peptide (CAMP) resistance, dltABCD operon (M00725)

[Functional classification]
  KEGG Orthology (KO) > Brite Hierarchies > Protein families: signaling and cellular processes > Antimicrobial resistance genes
  Enzymes > 6. Ligases > 6.1  Forming carbon-oxygen bonds > 6.1.1  Ligases forming aminoacyl-tRNA and related compounds > 6.1.1.13  D-alanine---poly(phosphoribitol) ligase
  Antimicrobial resistance genes > Gene sets > CAMP resistance modules > Cationic antimicrobial peptide (CAMP) resistance, dltABCD operon

[Genes in model organisms]
  Bacillus subtilis subsp. subtilis 168: dltA

[Cross-references]
  COG: COG1020
  GO: 0047473

[References]
  Perego M et al. Incorporation of D-alanine into lipoteichoic acid and wall teichoic acid in Bacillus subtilis. Identification of genes and regulation. J Biol Chem 270:15598-606 (1995) PMID:7797557
  Debabov DV et al. The D-Alanyl carrier protein in Lactobacillus casei: cloning, sequencing, and expression of dltC. J Bacteriol 178:3869-76 (1996) PMID:8682792
  Li M et al. Gram-positive three-component antimicrobial peptide-sensing system. Proc Natl Acad Sci U S A 104:9469-74 (2007) doi:10.1073/pnas.0702159104
